Organism: Desulfitobacterium hafniense (strain DSM 10664 / DCB-2)

Sub-pathway: D-glyceraldehyde 3-phosphate and glycerone phosphate from D-glucose
Step 2 of 4: Glucose-6-phosphate isomerase, gene pgi (Dhaf_3194), UniProt B8G1G1, EC 5.3.1.9
  alpha-D-glucose 6-phosphate = beta-D-fructose 6-phosphate [RHEA:11816]
  Location: Cytoplasm
  Function: Catalyzes the reversible isomerization of glucose-6-phosphate to fructose-6-phosphate.
  Evidence for the pathway: by sequence model

Pathway: glycolysis (carbohydrate degradation) in Desulfitobacterium hafniense (strain DSM 10664 / DCB-2).
